eticlopride
Rattus norvegicus, Comparative Toxicogenomics Database, MeSH C045989

Eticlopride results in increased expression of mRNA:
- Egr1 (PMID 9890435)
- Gad1 (PMID 15044549)

Eticlopride results in decreased activity of protein:
- Drd2 (PMID 2213551)

Eticlopride results in decreased expression of mRNA:
- Rgs4 (PMID 16539683)

Eticlopride results in decreased expression of protein:
- Rgs4 (PMID 16539683)

Interactions in context:
- eticlopride inhibits the reaction [Bromocriptine results in increased activity of ABCB1B promoter] (PMID 9111066)
- eticlopride inhibits the reaction [N-n-propylnorapomorphine results in increased activity of ABCB1B promoter] (PMID 9111066)
- eticlopride inhibits the reaction [Quinpirole results in increased activity of ABCB1B promoter] (PMID 9111066)
- eticlopride inhibits the reaction [[Reserpine co-treated with Levodopa] results in increased expression of EGR1 mRNA] (PMID 9890435)
- eticlopride inhibits the reaction [Amphetamine results in increased expression of FOS protein] (PMID 8864302)
- eticlopride inhibits the reaction [Dopamine results in decreased expression of HIF1A protein] (PMID 25818600)
- eticlopride inhibits the reaction [Dopamine results in decreased expression of IL10 protein] (PMID 25818600)
- eticlopride affects the reaction [[Oxidopamine co-treated with Levodopa] results in increased expression of JUNB mRNA] (PMID 9890435)
- eticlopride inhibits the reaction [Cocaine results in increased expression of POMC protein] (PMID 17001283)
- Dextroamphetamine promotes the reaction [eticlopride results in decreased expression of RGS4 mRNA] (PMID 16539683)
- eticlopride inhibits the reaction [Dopamine results in decreased expression of TGFB1 protein] (PMID 25818600)
- eticlopride inhibits the reaction [Dopamine results in increased expression of TNF protein] (PMID 25818600)
- eticlopride inhibits the reaction [Amphetamine results in increased expression of TREX1 mRNA] (PMID 20298760)
- eticlopride inhibits the reaction [Amphetamine results in increased expression of TREX1 protein] (PMID 20298760)
- eticlopride inhibits the reaction [Dopamine results in decreased expression of VEGFA mRNA] (PMID 25818600)
- eticlopride inhibits the reaction [Dopamine results in decreased expression of VEGFA protein] (PMID 25818600)

Effects on cell and tissue processes:
- eticlopride inhibits the reaction [Dopamine results in decreased cell population proliferation], in Brain, Neuroglia, Cell Line, Tumor (PMID 25818600)
